MNXR158428: Cholestanetriol 26-Monooxygenase

Reaction: (25R)-5beta-cholestane-3alpha,7alpha,26-triol + NADP(+) = (25R)-3alpha,7alpha-dihydroxy-5beta-cholestan-26-al + H(+) + NADPH
Mass and charge balanced.
Compounds:
- (25R)-5beta-cholestane-3alpha,7alpha,26-triol (MNXM1103845; metacycM:CPD-10586), C27H48O3, charge 0, SMILES C[C@@H](CO)CCC[C@@H](C)[C@H]1CC[C@H]2[C@@H]3[C@H](O)C[C@@H]4C[C@H](O)CC[C@]4(C)[C@H]3CC[C@]12C
- NADP(+) (MNXM5; chebi:58349), C21H25N7O17P3, charge -3, SMILES NC(=O)C1=CC=C[N+]([C@@H]2O[C@H](COP(=O)([O-])OP(=O)([O-])OC[C@H]3O[C@@H](N4C=NC5=C4N=CN=C5N)[C@H](OP(=O)([O-])[O-])[C@@H]3O)[C@@H](O)[C@H]2O)=C1
- (25R)-3alpha,7alpha-dihydroxy-5beta-cholestan-26-al (MNXM1174; metacycM:CPD-10587), C27H46O3, charge 0, SMILES C[C@H](CCC[C@@H](C)C=O)[C@H]1CC[C@H]2[C@@H]3[C@H](O)C[C@@H]4C[C@H](O)CC[C@]4(C)[C@H]3CC[C@]12C
- H(+) (MNXM1; mnx:PROTON), H, charge 1, SMILES [H+]
- NADPH (MNXM738702; chebi:57783), C21H26N7O17P3, charge -4, SMILES NC(=O)C1=CN([C@@H]2O[C@H](COP(=O)([O-])OP(=O)([O-])OC[C@H]3O[C@@H](N4C=NC5=C4N=CN=C5N)[C@H](OP(=O)([O-])[O-])[C@@H]3O)[C@@H](O)[C@H]2O)C=CC1

The same reaction in each source database:
- BiGG HMR_1685 (Cholestanetriol 26-Monooxygenase): H+ + Nicotinamide adenine dinucleotide phosphate - reduced + 3alpha,7alpha-Dihydroxy-5beta-cholestan-26-al = Nicotinamide adenine dinucleotide phosphate + 3alpha,7alpha,26-Trihydroxy-5beta-cholestane
- VMH HMR_1685: Nicotinamide adenine dinucleotide phosphate + 5beta-cholestane-3alpha,7alpha,26-triol => h + Nicotinamide adenine dinucleotide phosphate - reduced + 3alpha,7alpha-dihydroxy-5beta-cholestan-26-al
